Class: transporter

Members:
- Monocarboxylate transporter 1: SLC16A1 (solute carrier family 16 member 1)
- Monocarboxylate transporter 2: SLC16A7 (solute carrier family 16 member 7)
- Monocarboxylate transporter 3: SLC16A8 (solute carrier family 16 member 8)
- Monocarboxylate transporter 4: SLC16A3 (solute carrier family 16 member 3)
- Monocarboxylate transporter 5: SLC16A4 (solute carrier family 16 member 4)
- Monocarboxylate transporter 6: SLC16A5 (solute carrier family 16 member 5)
- Monocarboxylate transporter 7: SLC16A6 (solute carrier family 16 member 6)
- Monocarboxylate transporter 8: SLC16A2 (solute carrier family 16 member 2)
- Monocarboxylate transporter 9: SLC16A9 (solute carrier family 16 member 9)
- Monocarboxylate transporter 10: SLC16A10 (solute carrier family 16 member 10)
- Monocarboxylate transporter 11: SLC16A11 (solute carrier family 16 member 11)
- Monocarboxylate transporter 12: SLC16A12 (solute carrier family 16 member 12)
- Monocarboxylate transporter 13: SLC16A13 (solute carrier family 16 member 13)
- Monocarboxylate transporter 14: SLC16A14 (solute carrier family 16 member 14)

Target family: SLC16 family of monocarboxylate transporters